MNXR159016: Butyro-betaine ABC transport

Reaction: Butyro-betaine (MNXM1092622) [side 1] + H(+) (MNXM1) [side 1] + ADP (MNXM40333) [side 1] + phosphate (MNXM9) [side 1] = Butyro-betaine (MNXM1092622) [side 2] + ATP (MNXM3) [side 1] + H2O (WATER) [side 1]
Mass and charge balanced. Transport between compartments.
Compounds:
- Butyro-betaine (MNXM1092622; biggM:btbet)
- H(+) (MNXM1; mnx:PROTON), H, charge 1, SMILES [H+]
- ADP (MNXM40333; chebi:456216), C10H12N5O10P2, charge -3, SMILES NC1=NC=NC2=C1N=CN2[C@@H]1O[C@H](COP(=O)([O-])OP(=O)([O-])[O-])[C@@H](O)[C@H]1O
- phosphate (MNXM9; chebi:43474), HO4P, charge -2, SMILES [H]OP(=O)([O-])[O-]
- ATP (MNXM3; chebi:30616), C10H12N5O13P3, charge -4, SMILES NC1=NC=NC2=C1N=CN2[C@@H]1O[C@H](COP(=O)([O-])OP(=O)([O-])OP(=O)([O-])[O-])[C@@H](O)[C@H]1O
- H2O (WATER; mnx:WATER), H2O, charge 0, SMILES [H]O[H]

The same reaction in each source database:
- BiGG ISOP3PT (Butyro-betaine ABC transport): ADP C10H12N5O10P2 [cytosol] + H+ [cytosol] + Phosphate [cytosol] + Butyro-betaine [cytosol] = ATP C10H12N5O13P3 [cytosol] + H2O H2O [cytosol] + Butyro-betaine [extracellular]
